oocyte development enabled by ddx4 Drer
GO-CAM causal activity model. Organism: Danio rerio.

Activities:
1. activity of ddx4 [PMID 39765722]
   is causally upstream of or within oocyte development [PMID 39765722]

2. activity of ddx4 [PMID 39765722]
   is causally upstream of or within transposable element silencing [PMID 39765722]

Gene products: ddx4